Galactosamine (part 2 of 2)
Rattus norvegicus, Comparative Toxicogenomics Database, MeSH D005688

- [Galactosamine results in decreased cholesterol biosynthetic process] which results in decreased abundance of Cholesterol Esters, in Plasma (PMID 6631239)
- [lipopolysaccharide, Escherichia coli O111 B4 co-treated with Galactosamine] affects cholesterol metabolic process, in Serum (PMID 35838105)
- [lipopolysaccharide, Escherichia coli O111 B4 co-treated with Galactosamine] affects cholesterol metabolic process, in Kidney (PMID 35838105)
- [lipopolysaccharide, Escherichia coli O111 B4 co-treated with Galactosamine] affects cholesterol metabolic process, in Liver (PMID 35838105)
- [[lipopolysaccharide, Escherichia coli O111 B4 co-treated with Galactosamine] affects cholesterol metabolic process] which results in increased abundance of Cholesterol, in Serum (PMID 35838105)
- [[lipopolysaccharide, Escherichia coli O111 B4 co-treated with Galactosamine] affects cholesterol metabolic process] which results in increased abundance of Cholesterol, in Kidney (PMID 35838105)
- [[lipopolysaccharide, Escherichia coli O111 B4 co-treated with Galactosamine] affects cholesterol metabolic process] which results in increased abundance of Cholesterol, in Liver (PMID 35838105)
- purpurin anthraquinone inhibits the reaction [[[lipopolysaccharide, Escherichia coli O111 B4 co-treated with Galactosamine] affects cholesterol metabolic process] which results in increased abundance of Cholesterol], in Serum (PMID 35838105)
- purpurin anthraquinone inhibits the reaction [[[lipopolysaccharide, Escherichia coli O111 B4 co-treated with Galactosamine] affects cholesterol metabolic process] which results in increased abundance of Cholesterol], in Kidney (PMID 35838105)
- purpurin anthraquinone inhibits the reaction [[[lipopolysaccharide, Escherichia coli O111 B4 co-treated with Galactosamine] affects cholesterol metabolic process] which results in increased abundance of Cholesterol], in Liver (PMID 35838105)
- Lactulose inhibits the reaction [[Thioacetamide co-treated with Galactosamine co-treated with Lipopolysaccharides] results in increased collagen fibril organization], in Liver (PMID 36414212)
- qingdu inhibits the reaction [[Thioacetamide co-treated with Galactosamine co-treated with Lipopolysaccharides] results in increased collagen fibril organization], in Liver (PMID 36414212)
- [Thioacetamide co-treated with Galactosamine co-treated with Lipopolysaccharides] results in increased collagen fibril organization, in Liver (PMID 36414212)
- [lipopolysaccharide, Escherichia coli O111 B4 co-treated with Galactosamine] affects creatinine metabolic process, in Serum (PMID 35838105)
- [[lipopolysaccharide, Escherichia coli O111 B4 co-treated with Galactosamine] affects creatinine metabolic process] which results in increased abundance of Creatinine, in Serum (PMID 35838105)
- purpurin anthraquinone inhibits the reaction [[[lipopolysaccharide, Escherichia coli O111 B4 co-treated with Galactosamine] affects creatinine metabolic process] which results in increased abundance of Creatinine], in Serum (PMID 35838105)
- [Galactosamine results in increased negative regulation of cytochrome-c oxidase activity] which results in decreased cytochrome-c oxidase activity, in Liver, Mitochondria, Liver (PMID 9425749)
- Galactosamine results in increased detection of oxidative stress, in Brain (PMID 35673974)
- Vitamin U inhibits the reaction [Galactosamine results in increased detection of oxidative stress], in Brain (PMID 35673974)
- Galactosamine results in increased discoidal high-density lipoprotein particle, in Plasma (PMID 6631239)
- Galactosamine results in increased discoidal high-density lipoprotein particle, in Lymph (PMID 6631239)
- [lipopolysaccharide, Escherichia coli O111 B4 co-treated with Galactosamine] results in increased DNA catabolic process, in Kidney (PMID 35838105)
- [lipopolysaccharide, Escherichia coli O111 B4 co-treated with Galactosamine] results in increased DNA catabolic process, in Liver (PMID 35838105)
- purpurin anthraquinone inhibits the reaction [[lipopolysaccharide, Escherichia coli O111 B4 co-treated with Galactosamine] results in increased DNA catabolic process], in Kidney (PMID 35838105)
- purpurin anthraquinone inhibits the reaction [[lipopolysaccharide, Escherichia coli O111 B4 co-treated with Galactosamine] results in increased DNA catabolic process], in Liver (PMID 35838105)
- [lipopolysaccharide, Escherichia coli O111 B4 co-treated with Galactosamine] affects erythrocyte homeostasis, in Erythrocytes (PMID 35838105)
- purpurin anthraquinone inhibits the reaction [[lipopolysaccharide, Escherichia coli O111 B4 co-treated with Galactosamine] affects erythrocyte homeostasis], in Erythrocytes (PMID 35838105)
- [lipopolysaccharide, Escherichia coli O111 B4 co-treated with Galactosamine] affects glucose metabolic process, in Serum (PMID 35838105)
- [[lipopolysaccharide, Escherichia coli O111 B4 co-treated with Galactosamine] affects glucose metabolic process] which results in decreased abundance of Glucose, in Serum (PMID 35838105)
- purpurin anthraquinone inhibits the reaction [[[lipopolysaccharide, Escherichia coli O111 B4 co-treated with Galactosamine] affects glucose metabolic process] which results in decreased abundance of Glucose], in Serum (PMID 35838105)
- [Ascorbic Acid co-treated with beta Carotene co-treated with alpha-Tocopherol co-treated with Sodium Selenite co-treated with Galactosamine] results in increased glutathione biosynthetic process, in Brain (PMID 31022331)
- Galactosamine results in decreased glutathione biosynthetic process, in Liver (PMID 24565947, 25620059)
- Genistein inhibits the reaction [Galactosamine results in decreased glutathione biosynthetic process], in Liver (PMID 25620059)
- glycine propionyl carnitine inhibits the reaction [Galactosamine results in decreased glutathione biosynthetic process], in Liver (PMID 24565947)
- Galactosamine affects glutathione metabolic process, in Brain (PMID 35673974)
- [Galactosamine affects glutathione metabolic process] which results in decreased abundance of Glutathione, in Brain (PMID 35673974)
- [lipopolysaccharide, Escherichia coli O111 B4 co-treated with Galactosamine] affects glutathione metabolic process, in Kidney (PMID 35838105)
- [lipopolysaccharide, Escherichia coli O111 B4 co-treated with Galactosamine] affects glutathione metabolic process, in Liver (PMID 35838105)
- [[lipopolysaccharide, Escherichia coli O111 B4 co-treated with Galactosamine] affects glutathione metabolic process] which results in decreased abundance of Glutathione, in Kidney (PMID 35838105)
- [[lipopolysaccharide, Escherichia coli O111 B4 co-treated with Galactosamine] affects glutathione metabolic process] which results in decreased abundance of Glutathione, in Liver (PMID 35838105)
- purpurin anthraquinone inhibits the reaction [[[lipopolysaccharide, Escherichia coli O111 B4 co-treated with Galactosamine] affects glutathione metabolic process] which results in decreased abundance of Glutathione], in Kidney (PMID 35838105)
- purpurin anthraquinone inhibits the reaction [[[lipopolysaccharide, Escherichia coli O111 B4 co-treated with Galactosamine] affects glutathione metabolic process] which results in decreased abundance of Glutathione], in Liver (PMID 35838105)
- Vitamin U inhibits the reaction [[Galactosamine affects glutathione metabolic process] which results in decreased abundance of Glutathione], in Brain (PMID 35673974)
- [Ascorbic Acid co-treated with beta Carotene co-treated with alpha-Tocopherol co-treated with Sodium Selenite] inhibits the reaction [Galactosamine results in increased glutathione peroxidase activity], in Brain (PMID 31022331)
- Galactosamine results in decreased glutathione peroxidase activity, in Brain (PMID 35673974)
- Galactosamine results in increased glutathione peroxidase activity, in Brain (PMID 31022331)
- [lipopolysaccharide, Escherichia coli O111 B4 co-treated with Galactosamine] results in decreased glutathione peroxidase activity, in Kidney (PMID 35838105)
- [lipopolysaccharide, Escherichia coli O111 B4 co-treated with Galactosamine] results in decreased glutathione peroxidase activity, in Liver (PMID 35838105)
- purpurin anthraquinone inhibits the reaction [[lipopolysaccharide, Escherichia coli O111 B4 co-treated with Galactosamine] results in decreased glutathione peroxidase activity], in Kidney (PMID 35838105)
- purpurin anthraquinone inhibits the reaction [[lipopolysaccharide, Escherichia coli O111 B4 co-treated with Galactosamine] results in decreased glutathione peroxidase activity], in Liver (PMID 35838105)
- Vitamin U inhibits the reaction [Galactosamine results in decreased glutathione peroxidase activity], in Brain (PMID 35673974)
- Galactosamine results in decreased glutathione transferase activity, in Brain (PMID 35673974)
- Galactosamine results in increased glutathione transferase activity, in Brain (PMID 31022331)
- [lipopolysaccharide, Escherichia coli O111 B4 co-treated with Galactosamine] results in decreased glutathione transferase activity, in Kidney (PMID 35838105)
- [lipopolysaccharide, Escherichia coli O111 B4 co-treated with Galactosamine] results in decreased glutathione transferase activity, in Liver (PMID 35838105)
- purpurin anthraquinone inhibits the reaction [[lipopolysaccharide, Escherichia coli O111 B4 co-treated with Galactosamine] results in decreased glutathione transferase activity], in Kidney (PMID 35838105)
- purpurin anthraquinone inhibits the reaction [[lipopolysaccharide, Escherichia coli O111 B4 co-treated with Galactosamine] results in decreased glutathione transferase activity], in Liver (PMID 35838105)
- Vitamin U inhibits the reaction [Galactosamine results in decreased glutathione transferase activity], in Brain (PMID 35673974)
- [lipopolysaccharide, Escherichia coli O111 B4 co-treated with Galactosamine] affects glycogen metabolic process, in Liver (PMID 35838105)
- [[lipopolysaccharide, Escherichia coli O111 B4 co-treated with Galactosamine] affects glycogen metabolic process] which results in decreased abundance of Glycogen, in Liver (PMID 35838105)
- purpurin anthraquinone inhibits the reaction [[[lipopolysaccharide, Escherichia coli O111 B4 co-treated with Galactosamine] affects glycogen metabolic process] which results in decreased abundance of Glycogen], in Liver (PMID 35838105)
- [lipopolysaccharide, Escherichia coli O111 B4 co-treated with Galactosamine] affects heme metabolic process, in Liver (PMID 35838105)
- [[lipopolysaccharide, Escherichia coli O111 B4 co-treated with Galactosamine] affects heme metabolic process] which results in increased abundance of Heme, in Liver (PMID 35838105)
- purpurin anthraquinone inhibits the reaction [[[lipopolysaccharide, Escherichia coli O111 B4 co-treated with Galactosamine] affects heme metabolic process] which results in increased abundance of Heme], in Liver (PMID 35838105)
- [lipopolysaccharide, Escherichia coli O111 B4 co-treated with Galactosamine] affects hemoglobin metabolic process, in Blood (PMID 35838105)
- [lipopolysaccharide, Escherichia coli O111 B4 co-treated with Galactosamine] affects hemoglobin metabolic process, in Liver (PMID 35838105)
- purpurin anthraquinone inhibits the reaction [[lipopolysaccharide, Escherichia coli O111 B4 co-treated with Galactosamine] affects hemoglobin metabolic process], in Blood (PMID 35838105)
- purpurin anthraquinone inhibits the reaction [[lipopolysaccharide, Escherichia coli O111 B4 co-treated with Galactosamine] affects hemoglobin metabolic process], in Liver (PMID 35838105)
- Lactulose inhibits the reaction [[[Thioacetamide co-treated with Galactosamine co-treated with Lipopolysaccharides] affects histamine metabolic process] which results in increased abundance of Histamine], in Serum (PMID 36414212)
- qingdu inhibits the reaction [[[Thioacetamide co-treated with Galactosamine co-treated with Lipopolysaccharides] affects histamine metabolic process] which results in increased abundance of Histamine], in Serum (PMID 36414212)
- [Thioacetamide co-treated with Galactosamine co-treated with Lipopolysaccharides] affects histamine metabolic process, in Serum (PMID 36414212)
- [[Thioacetamide co-treated with Galactosamine co-treated with Lipopolysaccharides] affects histamine metabolic process] which results in increased abundance of Histamine, in Serum (PMID 36414212)
- Galactosamine results in increased inflammatory response, in Liver (PMID 27836788)
- glycine propionyl carnitine inhibits the reaction [Galactosamine results in increased inflammatory response], in Liver (PMID 27836788)
- [lipopolysaccharide, Escherichia coli O111 B4 co-treated with Galactosamine] results in increased inflammatory response, in Liver (PMID 35838105)
- [[lipopolysaccharide, Escherichia coli O111 B4 co-treated with Galactosamine] results in increased inflammatory response] which results in increased mononuclear cell migration, in Liver (PMID 35838105)
- purpurin anthraquinone inhibits the reaction [[[lipopolysaccharide, Escherichia coli O111 B4 co-treated with Galactosamine] results in increased inflammatory response] which results in increased mononuclear cell migration], in Liver (PMID 35838105)
- [lipopolysaccharide, Escherichia coli O111 B4 co-treated with Galactosamine] affects iron ion homeostasis, in Liver (PMID 35838105)
- [[lipopolysaccharide, Escherichia coli O111 B4 co-treated with Galactosamine] affects iron ion homeostasis] which results in increased abundance of Iron, in Liver (PMID 35838105)
- purpurin anthraquinone inhibits the reaction [[[lipopolysaccharide, Escherichia coli O111 B4 co-treated with Galactosamine] affects iron ion homeostasis] which results in increased abundance of Iron], in Liver (PMID 35838105)
- [Ascorbic Acid co-treated with beta Carotene co-treated with alpha-Tocopherol co-treated with Sodium Selenite] inhibits the reaction [Galactosamine results in increased lactate dehydrogenase activity], in Brain (PMID 31022331)
- Galactosamine results in increased lactate dehydrogenase activity, in Brain (PMID 31022331, 35673974)
- Vitamin U inhibits the reaction [Galactosamine results in increased lactate dehydrogenase activity], in Brain (PMID 35673974)
- 4-phenylbutyric acid inhibits the reaction [[Lipopolysaccharides co-treated with Galactosamine] results in increased L-aspartate:2-oxoglutarate aminotransferase activity], in Serum (PMID 28844859)
- [Lipopolysaccharides co-treated with Galactosamine] results in increased L-aspartate:2-oxoglutarate aminotransferase activity, in Serum (PMID 28844859)
- Lactulose inhibits the reaction [[Thioacetamide co-treated with Galactosamine co-treated with Lipopolysaccharides] results in increased leukocyte migration involved in inflammatory response], in Colon (PMID 36414212)
- Lactulose inhibits the reaction [[Thioacetamide co-treated with Galactosamine co-treated with Lipopolysaccharides] results in increased leukocyte migration involved in inflammatory response], in Liver (PMID 36414212)
- qingdu inhibits the reaction [[Thioacetamide co-treated with Galactosamine co-treated with Lipopolysaccharides] results in increased leukocyte migration involved in inflammatory response], in Colon (PMID 36414212)
- qingdu inhibits the reaction [[Thioacetamide co-treated with Galactosamine co-treated with Lipopolysaccharides] results in increased leukocyte migration involved in inflammatory response], in Liver (PMID 36414212)
- [Thioacetamide co-treated with Galactosamine co-treated with Lipopolysaccharides] results in increased leukocyte migration involved in inflammatory response, in Colon (PMID 36414212)
- [Thioacetamide co-treated with Galactosamine co-treated with Lipopolysaccharides] results in increased leukocyte migration involved in inflammatory response, in Liver (PMID 36414212)
- Galactosamine results in increased lipid catabolic process, in Liver (PMID 24565947, 27836788)
- glycine propionyl carnitine inhibits the reaction [Galactosamine results in increased lipid catabolic process], in Liver (PMID 24565947, 27836788)
- [lipopolysaccharide, Escherichia coli O111 B4 co-treated with Galactosamine] affects lipid catabolic process, in Kidney (PMID 35838105)
- [lipopolysaccharide, Escherichia coli O111 B4 co-treated with Galactosamine] affects lipid catabolic process, in Liver (PMID 35838105)
- [lipopolysaccharide, Escherichia coli O111 B4 co-treated with Galactosamine] affects lipid catabolic process, in Liver, Microsomes (PMID 35838105)
- [[lipopolysaccharide, Escherichia coli O111 B4 co-treated with Galactosamine] affects lipid catabolic process] which results in increased abundance of Thiobarbituric Acid Reactive Substances, in Kidney (PMID 35838105)
- [[lipopolysaccharide, Escherichia coli O111 B4 co-treated with Galactosamine] affects lipid catabolic process] which results in increased abundance of Thiobarbituric Acid Reactive Substances, in Liver (PMID 35838105)
- [[lipopolysaccharide, Escherichia coli O111 B4 co-treated with Galactosamine] affects lipid catabolic process] which results in increased abundance of Thiobarbituric Acid Reactive Substances, in Liver, Microsomes (PMID 35838105)
- purpurin anthraquinone inhibits the reaction [[[lipopolysaccharide, Escherichia coli O111 B4 co-treated with Galactosamine] affects lipid catabolic process] which results in increased abundance of Thiobarbituric Acid Reactive Substances], in Kidney (PMID 35838105)
- purpurin anthraquinone inhibits the reaction [[[lipopolysaccharide, Escherichia coli O111 B4 co-treated with Galactosamine] affects lipid catabolic process] which results in increased abundance of Thiobarbituric Acid Reactive Substances], in Liver (PMID 35838105)
- purpurin anthraquinone inhibits the reaction [[[lipopolysaccharide, Escherichia coli O111 B4 co-treated with Galactosamine] affects lipid catabolic process] which results in increased abundance of Thiobarbituric Acid Reactive Substances], in Liver, Microsomes (PMID 35838105)
- Galactosamine affects lipoprotein metabolic process, in Plasma (PMID 6631239)
- [lipopolysaccharide, Escherichia coli O111 B4 co-treated with Galactosamine] affects lymphocyte homeostasis, in Lymphocytes (PMID 35838105)
- purpurin anthraquinone inhibits the reaction [[lipopolysaccharide, Escherichia coli O111 B4 co-treated with Galactosamine] affects lymphocyte homeostasis], in Lymphocytes (PMID 35838105)
- Lactulose inhibits the reaction [[Thioacetamide co-treated with Galactosamine co-treated with Lipopolysaccharides] results in increased mast cell degranulation], in Colon (PMID 36414212)
- qingdu inhibits the reaction [[Thioacetamide co-treated with Galactosamine co-treated with Lipopolysaccharides] results in increased mast cell degranulation], in Colon (PMID 36414212)
- [Thioacetamide co-treated with Galactosamine co-treated with Lipopolysaccharides] results in increased mast cell degranulation, in Colon (PMID 36414212)
- Galactosamine results in increased membrane lipid catabolic process, in Liver, Mitochondria, Liver (PMID 9425749)
- Lactulose inhibits the reaction [[Thioacetamide co-treated with Galactosamine co-treated with Lipopolysaccharides] results in decreased mitochondrion organization], in Liver, Mitochondria (PMID 36414212)
- qingdu inhibits the reaction [[Thioacetamide co-treated with Galactosamine co-treated with Lipopolysaccharides] results in decreased mitochondrion organization], in Liver, Mitochondria (PMID 36414212)
- [Thioacetamide co-treated with Galactosamine co-treated with Lipopolysaccharides] results in decreased mitochondrion organization, in Liver, Mitochondria (PMID 36414212)
- [lipopolysaccharide, Escherichia coli O111 B4 co-treated with Galactosamine] affects monocyte homeostasis, in Monocytes (PMID 35838105)
- purpurin anthraquinone inhibits the reaction [[lipopolysaccharide, Escherichia coli O111 B4 co-treated with Galactosamine] affects monocyte homeostasis], in Monocytes (PMID 35838105)
- Galactosamine results in decreased NADH dehydrogenase activity, in Liver, Mitochondria, Liver (PMID 9425749)
- Lactulose inhibits the reaction [[Thioacetamide co-treated with Galactosamine co-treated with Lipopolysaccharides] results in increased necrotic cell death], in Liver (PMID 36414212)
- qingdu inhibits the reaction [[Thioacetamide co-treated with Galactosamine co-treated with Lipopolysaccharides] results in increased necrotic cell death], in Liver (PMID 36414212)
- [Thioacetamide co-treated with Galactosamine co-treated with Lipopolysaccharides] results in increased necrotic cell death, in Liver (PMID 36414212)
- [Galactosamine results in increased negative regulation of succinate dehydrogenase activity] which results in decreased succinate dehydrogenase activity, in Liver, Mitochondria, Liver (PMID 9425749)
- Galactosamine results in decreased oxidative phosphorylation, in Liver, Mitochondria, Liver (PMID 9425749)
- Galactosamine results in increased protein modification process, in Liver (PMID 27876602)
- Genistein inhibits the reaction [Galactosamine results in increased protein modification process], in Liver (PMID 27876602)
- Galactosamine results in increased protein oxidation, in Brain (PMID 35673974)
- Vitamin U inhibits the reaction [Galactosamine results in increased protein oxidation], in Brain (PMID 35673974)
- Galactosamine affects reactive oxygen species metabolic process, in Brain (PMID 35673974)
- [Galactosamine affects reactive oxygen species metabolic process] which results in increased abundance of Reactive Oxygen Species, in Brain (PMID 35673974)
- Vitamin U inhibits the reaction [[Galactosamine affects reactive oxygen species metabolic process] which results in increased abundance of Reactive Oxygen Species], in Brain (PMID 35673974)
- Galactosamine affects regulation of mitochondrial membrane permeability, in Liver, Mitochondria, Liver, Mitochondrial Membranes (PMID 9425749)
- [Galactosamine co-treated with Lipopolysaccharides] results in increased release of cytochrome c from mitochondria, in Liver, Mitochondria, Liver (PMID 18634816)
- MGST1 protein affects the reaction [[Galactosamine co-treated with Lipopolysaccharides] results in increased release of cytochrome c from mitochondria], in Liver, Mitochondria, Liver (PMID 18634816)
- [Ascorbic Acid co-treated with beta Carotene co-treated with alpha-Tocopherol co-treated with Sodium Selenite] inhibits the reaction [Galactosamine results in increased superoxide dismutase activity], in Brain (PMID 31022331)
- Galactosamine results in decreased superoxide dismutase activity, in Liver (PMID 27836788)
- Galactosamine results in decreased superoxide dismutase activity, in Brain (PMID 35673974)
- Galactosamine results in increased superoxide dismutase activity, in Brain (PMID 31022331)
- glycine propionyl carnitine inhibits the reaction [Galactosamine results in decreased superoxide dismutase activity], in Liver (PMID 27836788)
- [lipopolysaccharide, Escherichia coli O111 B4 co-treated with Galactosamine] results in decreased superoxide dismutase activity, in Kidney (PMID 35838105)
- [lipopolysaccharide, Escherichia coli O111 B4 co-treated with Galactosamine] results in decreased superoxide dismutase activity, in Liver (PMID 35838105)
- purpurin anthraquinone inhibits the reaction [[lipopolysaccharide, Escherichia coli O111 B4 co-treated with Galactosamine] results in decreased superoxide dismutase activity], in Kidney (PMID 35838105)
- purpurin anthraquinone inhibits the reaction [[lipopolysaccharide, Escherichia coli O111 B4 co-treated with Galactosamine] results in decreased superoxide dismutase activity], in Liver (PMID 35838105)
- Vitamin U inhibits the reaction [Galactosamine results in decreased superoxide dismutase activity], in Brain (PMID 35673974)
- Lactulose inhibits the reaction [[Thioacetamide co-treated with Galactosamine co-treated with Lipopolysaccharides] results in increased tight junction disassembly], in Colon (PMID 36414212)
- qingdu inhibits the reaction [[Thioacetamide co-treated with Galactosamine co-treated with Lipopolysaccharides] results in increased tight junction disassembly], in Colon (PMID 36414212)
- [Thioacetamide co-treated with Galactosamine co-treated with Lipopolysaccharides] results in increased tight junction disassembly, in Colon (PMID 36414212)
- [lipopolysaccharide, Escherichia coli O111 B4 co-treated with Galactosamine] affects triglyceride metabolic process, in Serum (PMID 35838105)
- [lipopolysaccharide, Escherichia coli O111 B4 co-treated with Galactosamine] affects triglyceride metabolic process, in Kidney (PMID 35838105)
- [lipopolysaccharide, Escherichia coli O111 B4 co-treated with Galactosamine] affects triglyceride metabolic process, in Liver (PMID 35838105)
- [[lipopolysaccharide, Escherichia coli O111 B4 co-treated with Galactosamine] affects triglyceride metabolic process] which results in increased abundance of Triglycerides, in Serum (PMID 35838105)
- [[lipopolysaccharide, Escherichia coli O111 B4 co-treated with Galactosamine] affects triglyceride metabolic process] which results in increased abundance of Triglycerides, in Kidney (PMID 35838105)
- [[lipopolysaccharide, Escherichia coli O111 B4 co-treated with Galactosamine] affects triglyceride metabolic process] which results in increased abundance of Triglycerides, in Liver (PMID 35838105)
- purpurin anthraquinone inhibits the reaction [[[lipopolysaccharide, Escherichia coli O111 B4 co-treated with Galactosamine] affects triglyceride metabolic process] which results in increased abundance of Triglycerides], in Serum (PMID 35838105)
- purpurin anthraquinone inhibits the reaction [[[lipopolysaccharide, Escherichia coli O111 B4 co-treated with Galactosamine] affects triglyceride metabolic process] which results in increased abundance of Triglycerides], in Kidney (PMID 35838105)
- purpurin anthraquinone inhibits the reaction [[[lipopolysaccharide, Escherichia coli O111 B4 co-treated with Galactosamine] affects triglyceride metabolic process] which results in increased abundance of Triglycerides], in Liver (PMID 35838105)
- [lipopolysaccharide, Escherichia coli O111 B4 co-treated with Galactosamine] affects urate metabolic process, in Serum (PMID 35838105)
- [[lipopolysaccharide, Escherichia coli O111 B4 co-treated with Galactosamine] affects urate metabolic process] which results in increased abundance of Uric Acid, in Serum (PMID 35838105)
- purpurin anthraquinone inhibits the reaction [[[lipopolysaccharide, Escherichia coli O111 B4 co-treated with Galactosamine] affects urate metabolic process] which results in increased abundance of Uric Acid], in Serum (PMID 35838105)
- [lipopolysaccharide, Escherichia coli O111 B4 co-treated with Galactosamine] affects urea metabolic process, in Serum (PMID 35838105)
- [[lipopolysaccharide, Escherichia coli O111 B4 co-treated with Galactosamine] affects urea metabolic process] which results in increased abundance of Urea, in Serum (PMID 35838105)
- purpurin anthraquinone inhibits the reaction [[[lipopolysaccharide, Escherichia coli O111 B4 co-treated with Galactosamine] affects urea metabolic process] which results in increased abundance of Urea], in Serum (PMID 35838105)
- Galactosamine results in increased very-low-density lipoprotein particle assembly, in Plasma (PMID 6631239)
